Focal adhesion signaling highlighted in KEGG pathway analysis in parallel with SPIA pathway analysis by using microarray result of SNU-2335 set
Establishment and Characterization of Paired Primary and Peritoneal Seeding Human Colorectal Cancer Cell Lines: Identification of Genes That Mediate Metastatic Potential. Soon-Chan Kim, et al. Transl Oncol. 2018 Oct;11(5):1232-1243. PMC6097464, Supplementary Figure 5

Focal adhesion signaling highlighted in KEGG pathway analysis in parallel with SPIA pathway analysis by using microarray result of SNU-2335 set. Genes that were upregulated more than two-fold were highlighted in red in KEGG diagram and the list from SPIA pathway. Genes that were downregulated more than two-fold were highlighted in blue in KEGG diagram and the list from SPIA pathway. Genes that were up- or downregulated more than 1.5-fold were highlighted in purple in KEGG diagram.

Automatic matches of the figure's words to Homo sapiens gene names (unchecked): LAMB4, PRKCA, CCND3, PARVA, BCAR1, LAMC1, ACTN2, MAP2K1, ITGAV, ILK, VAV2, PXN, CCND2, ITGA2, PTEN, FYN, FLNA, LAMA4, PDGFD, THBS1, LAMC2, SHC4, EGFR, MYL2, BAD, CAV2, FN1, TLN2, LAMA2, BIRC3, CAV1
